Curated chemical-gene interactions, Comparative Toxicogenomics Database
Organism: Mus musculus

The compound results in increased expression of mRNA:
- Cdkn1a, Cyp1a1 (PMID 28424418)

The compound affects the localization of protein:
- Ahr (PMID 28424418)

The compound results in decreased expression of protein:
- Ahr (PMID 28424418)

The compound results in increased expression of protein:
- Cdkn1a (PMID 28424418)

Interactions in context:
- AHR protein affects the reaction [the compound results in increased expression of CDKN1A mRNA] (PMID 28424418)
- the compound binds to and results in increased activity of AHR protein (PMID 28424418)
- AHRR protein affects the reaction [the compound results in increased expression of CDKN1A mRNA] (PMID 28424418)
- the compound promotes the reaction [ARH protein binds to CDKN1A promoter] (PMID 28424418)
- the compound promotes the reaction [ARH protein binds to CYP1A1 promoter] (PMID 28424418)
- Cycloheximide promotes the reaction [the compound results in increased expression of CDKN1A mRNA] (PMID 28424418)
- Cycloheximide promotes the reaction [the compound results in increased expression of CYP1A1 mRNA] (PMID 28424418)
- the compound inhibits the reaction [Acetaminophen results in increased expression of NOS3 protein] (PMID 16565415)
- [Acetaminophen co-treated with the compound] results in decreased expression of PCNA protein (PMID 16565415)
- the compound inhibits the reaction [Acetaminophen results in increased expression of PECAM1 protein] (PMID 16565415)
- the compound inhibits the reaction [Roxarsone results in increased expression of PECAM1 protein] (PMID 30028964)

Effects on cell and tissue processes:
- the compound inhibits the reaction [Roxarsone results in increased cell growth], in Skin, Cell Line, Tumor (PMID 30028964)
- AHR protein affects the reaction [the compound results in decreased cell population proliferation], in Liver, Cell Line, Tumor (PMID 28424418)
- ARNT protein affects the reaction [the compound results in decreased cell population proliferation], in Liver, Cell Line, Tumor (PMID 28424418)
- the compound results in decreased cell population proliferation, in Liver, Cell Line, Tumor (PMID 28424418)
- AHR protein affects the reaction [the compound results in increased negative regulation of mitotic cell cycle], in Liver, Cell Line, Tumor (PMID 28424418)
- the compound results in increased negative regulation of mitotic cell cycle, in Liver, Cell Line, Tumor (PMID 28424418)
- AHR protein affects the reaction [the compound results in increased positive regulation of cell size], in Liver, Cell Line, Tumor (PMID 28424418)
- ARNT protein affects the reaction [the compound results in increased positive regulation of cell size], in Liver, Cell Line, Tumor (PMID 28424418)
- the compound results in increased positive regulation of cell size, in Liver, Cell Line, Tumor (PMID 28424418)

Compound: Semaxinib (MeSH C116890)
